Methionine Metabolism in Pseudomonas putida
Subsystem of Taffi2014 - Extension of metabolic reconstruction of Pseudomonas putida KT2440 with aerobic pathway of PCBs degradation (BioModels MODEL1407250000), a genome-scale metabolic model of Pseudomonas putida. It holds 16 reactions and 14 genes.

1. homoserine O-trans-acetylase, EC 2.3.1.31
   Acetyl-CoA + L-Homoserine ⇌ O-Acetyl-L-homoserine + Coenzyme A  (cytoplasm)
   Genes: PP_5098 and PP_5097
   Evidence: PMID 11479715

2. O-Acetyl-L-homoserine acetate-lyase (adding methanethiol), EC 4.2.99.10
   O-Acetyl-L-homoserine + Hydrogen sulfide ⇌ Acetate + H+ + L-Homocysteine  (cytoplasm)
   Genes: PP_2528
   Evidence: PMID 11479715

3. methionine synthase reversible, EC 2.1.1.13
   5-Methyltetrahydrofolate + L-Homocysteine ⇌ H+ + L-Methionine + 5,6,7,8-Tetrahydrofolate  (cytoplasm)
   Genes: PP_2375
   Evidence: PMID 11479715

4. methionine adenosyltransferase, EC 2.5.1.6
   ATP + H2O + L-Methionine → S-Adenosyl-L-methionine + Phosphate + Diphosphate  (cytoplasm)
   Genes: PP_4967
   Evidence: PMID 12534463

5. DNA (cytosine-5-)-methyltransferase, EC 2.1.1.37
   S-Adenosyl-L-methionine + DNA ⇌ S-Adenosyl-L-homocysteine + DNA 5-methylcytosine + H+  (cytoplasm)
   Genes: PP_3989

6. methionine g-lyase, EC 4.4.1.11
   H2O + L-Methionine → 2-Oxobutanoate + Methanethiol + Ammonium  (cytoplasm)
   Genes: PP_1308
   Evidence: PMID 8586629, 10482527, 9190812

7. cystathionine gamma-lyase, EC 4.4.1.1
   L-Cystathionine + H2O ⇌ 2-Oxobutanoate + L-Cysteine + Ammonium  (cytoplasm)
   Genes: PP_4594 or PP_0659
   Evidence: PMID 10482527

8. O-succinylhomoserine lyase (elimination), reversible, EC 4.2.99.9
   H2O + O-Succinyl-L-homoserine ⇌ 2-Oxobutanoate + H+ + Ammonium + Succinate  (cytoplasm)
   Genes: PP_4594 or PP_0659

9. O-succinylhomoserine lyase (H2S), EC 4.2.99.9
   Hydrogen sulfide + O-Succinyl-L-homoserine ⇌ H+ + L-Homocysteine + Succinate  (cytoplasm)
   Genes: PP_4594 or PP_0659

10. 5-methyltetrahydropteroyltriglutamate-homocysteine S-methyltransferase, EC 2.1.1.14
   5-Methyltetrahydropteroyltri-L-glutamate + L-Homocysteine ⇌ L-Methionine + Tetrahydropteroyltri-L-glutamate  (cytoplasm)
   Genes: PP_2698
   Evidence: PMID 11479715

11. Methionyl-tRNA synthetase, EC 6.1.1.10
   ATP + L-Methionine + tRNA(Met) → AMP + L-Methionyl-tRNA (Met) + Diphosphate  (cytoplasm)
   Genes: PP_1097
   Evidence: PMID 12534463

12. Methionyl-tRNA formyltransferase, EC 2.1.2.9
   10-Formyltetrahydrofolate + L-Methionyl-tRNA (Met) → N-Formylmethionyl-tRNA + H+ + 5,6,7,8-Tetrahydrofolate  (cytoplasm)
   Genes: PP_0067
   Evidence: PMID 10499278

13. O-succinylhomoserine lyase (L-cysteine), EC 4.2.99.9
   L-Cysteine + O-Succinyl-L-homoserine → L-Cystathionine + H+ + Succinate  (cytoplasm)
   Genes: PP_4594 or PP_0659

14. cystathionine b-lyase, EC 4.4.1.8
   L-Cystathionine + H2O → L-Homocysteine + Ammonium + Pyruvate  (cytoplasm)
   Evidence: PMID 10482527

15. selenomethionine adenosyltransferase, EC 2.5.1.6
   ATP + H2O + Selenomethionine → Phosphate + Diphosphate + Se-Adenosylselenomethionine  (cytoplasm)
   Genes: PP_4967
   Evidence: PMID 12534463

16. 2-keto-4-methylthiobutyrate transamination, EC 2.6.1.5, 2.6.1.57
   2-keto-4-methylthiobutyrate + L-Glutamate → 2-Oxoglutarate + L-Methionine  (cytoplasm)
   Genes: (PP_3590) or (PP_1972)